Pathway figure: Pheromone signaling
Paper: Cryptococcus neoformans: sex, morphogenesis, and virulence. Youbao Zhao, et al. Infect Genet Evol. ;89:104731-104731. PMC8092418, F2

Caption: Pheromone binds to a cell surface receptor that in turn activates a downstream signaling cascade through the protein kinase Ste20 homologs in S. cerevisiae and C. neoformans, or Upc2 in U. maydis. The signal is relayed through a highly conserved MAPK cascade, in which the MAP kinase phosphorylates and activates the downstream transcription factor, resulting in gene transcription. The transcription factors diverge in different fungi. Ste12 in S. cerevisiae is a homeodomain transcription factor, while the Prf1 in U. maydis is an HMG-box transcription factor. In C. neoformans, the Prf1 homolog is dispensable for mating, but another HMG-box transcription factor Mat2 regulates pheromone signaling. Some components of this pathway are omitted for clarity.
